MNXR117117: 4-chloro-3-hydroxybutyryl-CoA dehydratase

Reaction: 4-chloro-3-hydroxybutyryl-CoA = 4-chloro-crotonyl-CoA + H2O
Mass and charge balanced.
Compounds:
- 4-chloro-3-hydroxybutyryl-CoA (MNXM10181; metacycM:CPD-12679), C25H37ClN7O18P3S, charge -4, SMILES CC(C)(COP(=O)([O-])OP(=O)([O-])OC[C@H]1O[C@@H](N2C=NC3=C2N=CN=C3N)[C@H](O)[C@@H]1OP(=O)([O-])[O-])[C@@H](O)C(=O)NCCC(=O)NCCSC(=O)C[C@H](O)CCl
- 4-chloro-crotonyl-CoA (MNXM10182; metacycM:CPD-12680), C25H35ClN7O17P3S, charge -4, SMILES CC(C)(COP(=O)([O-])OP(=O)([O-])OC[C@H]1O[C@@H](N2C=NC3=C2N=CN=C3N)[C@H](O)[C@@H]1OP(=O)([O-])[O-])[C@@H](O)C(=O)NCCC(=O)NCCSC(=O)/C=C/CCl
- H2O (WATER; mnx:WATER), H2O, charge 0, SMILES [H]O[H]
EC numbers: 4.2.1; 4.2.1.-

The same reaction in each source database:
- MetaCyc RXN-11719: 4-chloro-3-hydroxybutyryl-CoA => 4-chloro-crotonyl-CoA + H2O
- ModelSEED rxn22076 (4-chloro-3-hydroxybutyryl-CoA dehydratase; RXN-11719.c): 4-chloro-3-hydroxybutyryl-CoA = H2O + 4-chloro-crotonyl-CoA
